SIRT6 and epigenome maintenance
Sirtuin 6: linking longevity with genome and epigenome stability. Anatoly Korotkov, et al. Trends Cell Biol. ;31(12):994-1006. PMC8903056, F3

Changes in heterochromatin and de-repression of repetitive sequences pose danger for both genomic and epigenomic stability. SIRT6 deacetylates H3K9 and H3K56, TRF2, increases association of WRN with chromatin and interacts with SUV39H to promote telomere stability. SIRT6 deficiency results in telomere dysfunction, susceptibility of oxidative stress (OS) and may lead to the expression of the telomere proximal genes (TPG). At the centromeres SIRT6 deacetylates H3K18 to maintain silencing of centromeric satellite repeats and interacts and promotes proper chromosome segregation during mitosis, with the defect observed in the absence of SIRT6. SIRT6 is involved in silencing of retrotransposable elements: SIRT6 mono-ADP-ribosylates KAP1, associated with HP1α, to keep a closed conformation of chromatin at LINE1 elements, preventing retrotransposon expression. The lack of SIRT6 results in de-repression of LINE1 elements, produces genomic instability and innate immune response through accumulation of LINE1 cDNA copies and activation of cGAS-STING-IFN type I pathway.

Possible Homo sapiens genes, matched automatically to the figure's text: SIRT6, WRN, CGAS, HP
